Brovincamine (INN)
KEGG drug D07545
Also called: Sarbromin (TN)

Properties
- Formula: C21H25BrN2O3
- Exact mass: 432.1049
- Mol weight: 433.34

Efficacy
- Vasodilator

Class
- Cardiovascular agent
- DG01575  Calcium channel blocker
- DG03055  Vinca alkaloid, vasodilator

Classification
- Drug groups > Cardiovascular agent > DG01575  Calcium channel blocker > DG02931  Brovincamine
- Drug groups > Cardiovascular agent > DG03055  Vinca alkaloid, vasodilator > DG02931  Brovincamine

Comment
- Vinca alkaloid derivative
- Chemical structure group: DG02931

Cross-references
- CAS: 57475-17-9
- PubChem: 51091867
- LigandBox: D07545
- J-GLOBAL: J14.541F
